Pathway figure: Mechanisms for E protein-induced lung injury
Paper: Multifaceted role of SARS-CoV-2 structural proteins in lung injury. Guoping Zheng, et al. Front Immunol. 2024;15(NA). PMC10875085, F2
Text mining of the figure suggests these Homo sapiens genes: PALS1, TLR2, NLRP3, MYD88, IL6

Caption: Schematic diagram of mechanisms for E protein-induced lung injury. (A) E protein forms ion-channeling viroporins for cations and activates NLRP3 inflammasome in alveolar macrophages, leading to caspase 1 activation and elevated levels of Il-1β and IL-18. IL-1β and IL-18 are the sources of cytokine storm. They also trigger apoptosis of alveolar epithelial cells and endothelial cells, resulting in barrier dysfunction and edema. (B) E protein binds with proteins associated with tight junctions such as zona occludens-1 (ZO-1) and PALS-1, leading to barrier dysfunction in epithelial and endothelial cells. (C) E protein binds with TLR2 and activates NF-κB and MAPK through activation of the IRAK/TAK1 pathway, resulting in cytokine storm
